MNXR172346: meprin A

Reaction: Ser-Pro-Clp-Arg + Arg-Pro-Pro-Gly-Clp = Arg-Pro-Pro-Gly-Clp-Ser-Pro-Clp-Arg + H2O
Not balanced or not checked.
Compounds:
- Ser-Pro-Clp-Arg (MNXM1099809; sabiorkM:30316)
- Arg-Pro-Pro-Gly-Clp (MNXM1099810; sabiorkM:30317)
- Arg-Pro-Pro-Gly-Clp-Ser-Pro-Clp-Arg (MNXM1099811; sabiorkM:30318)
- H2O (WATER; mnx:WATER), H2O, charge 0, SMILES [H]O[H]
EC numbers: 3.4.24.18 (meprin A)

The same reaction in each source database:
- SABIO-RK 14487: H2O + Arg-Pro-Pro-Gly-Clp-Ser-Pro-Clp-Arg = Ser-Pro-Clp-Arg + Arg-Pro-Pro-Gly-Clp
